Caption: A schematic diagram showing the potential biogeochemical pathways mediated by various MAGs recovered from the Centrosaurus dinosaur fossil bone. The MAGs highlighted in red indicate their involvement in autotrophic CO2 fixation pathways and the dash lines refer to the steps where the key functional genes were not identified in the MAGs. Abbreviations: AlkB, alkane 1-monooxygenase; AmoA, ammonia monooxygenase; narG, membrane bound nitrate reductase; nirS, nitrite reductase; Nor, nitric oxide reductase; nosZ, nitrous oxide reductase; Sat, ATP sulfurylase; Apr, adenylyl-sulfate reductase; DsrAB, dissimilatory sulfite reductase subunit A and B; hmoA, heme-degrading monooxygenase; 3HP/4HB, 3-hydroxyproprionate/4-hydroxybutyrate pathway; TCA, tricarboxylic acid (TCA) cycle
Paper: Genome-centric resolution of novel microbial lineages in an excavated Centrosaurus dinosaur fossil bone from the Late Cretaceous of North America. Renxing Liang, et al. Environ Microbiome. 2020;15:8. PMC8067395, F6
Pathway figure: Schematic diagram showing the potential biogeochemical pathways mediated by various MAGs recovered from the Centrosaurus dinosaur fossil bone
